Automatic matches of the figure's words to Homo sapiens gene names (unchecked): CERS1, CERS6, CERS5, CERS3, CERS2, CERS4, SMS, CERK
Automatic matches of the figure's words to Mus musculus gene names (unchecked): Spt, oh, Cers1, Cers6, Cers5, Cers3, Cers2, Cers4, Sms, Cerk

Caption: Biosynthetic pathway and metabolism of ceramide (black) – see main text for pathway description. The figure shows metabolizing enzymes (blue) and identified bioactive pools of ceramide (purple). SPT- Serine Palmotoyl Transferase; CerS- (dihydro-)Ceramide Synthase; Cer-DES- Dihydroceramide Desaturase; SMS- Sphingomyelin Synthase; nSMase- Neutral Sphingomyelinase; aSMase- Acid Sphingomyelinase; s-secreted form; aCDase- Acid Ceramidase.
Paper: Visualizing Bioactive Ceramides. Daniel Canals, et al. Chem Phys Lipids. 2018 Nov;216:142-151. PMC6233321, F1
Pathway figure: Ceramide pools and their metabolic connection
